MNXR121970: reaction in the MetaNetX namespace

Reaction: S-adenosyl-L-homocysteine (MNXM1102167) + an alkane (MNXM730253) = S-adenosyl-L-methionine (MNXM1363767) + a demethylated methyl acceptor (MNXM96057)
Not balanced or not checked.
EC numbers: 2.1.1

The same reaction in each source database:
- MetaCyc RXN-7605: S-adenosyl-L-methionine + a demethylated methyl acceptor <=> S-adenosyl-L-homocysteine + a methylated methyl acceptor + H+
